A compound

Properties:
Formula: C19H24O4
Exact mass: 316.1675
Mol weight: 316.3915

The compound described above: 1-Dehydro-15alpha-hydroxytestololactone
KEGG compound C14946

Cross-references:
PubChem: 17395944
ChEBI: 79470
NIKKAJI: J2.790.757A
